Relations of Homo sapiens LINC01307 in Comparative Toxicogenomics Database, through Pathway Commons

LINC01307 is affected by aflatoxin B1 [PMID 30157460].